Caption: Proposed mechanism of the bidirectional relationship of seizures and Alzheimer’s disease with contributions of mTOR. A diagram that summarizes and synthesizes the findings from our work in this paper and previous work in models of Alzheimer’s disease and epilepsy. In this paper, we demonstrated that epilepsy/seizures can result in increased mTOR activity, amyloid-β (Aβ) and tau pathology and neuronal death. Previous work in epilepsy models has demonstrated that mTOR is involved in epileptogenesis, and our work here shows that mTOR is also increased by seizures. The mTOR pathway has been implicated in amyloid-β deposition via autophagy, and in this paper was shown to be co-localized at sites of pTau inclusions. Finally, amyloid pathology, tau pathology, mTOR and neuronal death all contribute to cognitive impairment in patients with Alzheimer’s disease and seizures.
Paper: The role of mTORC1 activation in seizure-induced exacerbation of Alzheimer's disease. Sarah Gourmaud, et al. Brain. 2022 Jan;145(1):324-339. PMC9126019, F7
Pathway figure: MTORC1 activation in seizure-induced exacerbation of Alzheimer's disease
